Reaction: 2-Aminobenzoyl-AINleAG-3-nitrotyrosine + H2O <-> 2-Aminobenzoyl-AINle + AG-3-nitrotyrosine (SABIO-RK)

Streptococcus pyogenes: streptopain (EC 3.4.22.10), speB (P0C0J0). Source: Substrate specificity of the streptococcal cysteine protease (PMID 11553627).
  2-Aminobenzoyl-AINleAG-3-nitrotyrosine + H2O => 2-Aminobenzoyl-AINle + AG-3-nitrotyrosine
  values for wildtype, pH 7.0: kcat/Km(2-Aminobenzoyl-AINleAG-3-nitrotyrosine) 8200 M^-1 s^-1